Pathway figure: Metabolic pathways and possible participants in chain elongation
Paper: Metabolic Interactions of a Chain Elongation Microbiome. Wenhao Han, et al. Appl Environ Microbiol. 2018 Nov 15;84(22):e01614-18. PMC6210121, F7

Caption: Metabolic pathways and possible participants in chain elongation. The FAB pathway (top left) and RBO pathway (top right) are presented. The two pathways were constructed with information from enzymes annotated against the KO database. Abbreviations: ACP, acyl carrier protein; CoA, coenzyme A; 2[H], NADH/NADPH/ferredoxin. Dashed lines indicate the next cycle of elongation, of which (Cn+2)-acyl-CoA/ACP plays the role of starter molecule. Key enzymes are highlighted in red, and involved enzymes are listed in . (Cn), the number of carbon atoms of the molecule [for example, in (Cn)-acyl-CoA, an n of 1 means formyl-CoA, an n of 2 means acetyl-CoA, an n of 3 means propionyl-CoA, etc.]. Each turn of the cycle generates an acyl-CoA/ACP (indicated as Cn+2) which is two carbons longer than the initial acyl-CoA/ACP (indicated as Cn).
